MNXR201903: reaction in the MetaNetX namespace

Reaction: reduced [NADPH--hemoprotein reductase] (MNXM1090405) + apigenin 4',7-dimethyl ether (MNXM42330) + O2 (MNXM735438) = oxidized [NADPH--hemoprotein reductase] (MNXM1090406) + ladanein (MNXM59681) + H2O (WATER)
Not balanced or not checked.
Compounds:
- reduced [NADPH--hemoprotein reductase] (MNXM1090405; rheaG:11964)
- apigenin 4',7-dimethyl ether (MNXM42330; chebi:2769), C17H14O5, charge 0, SMILES COC1=CC=C(C2=CC(=O)C3=C(C=C(OC)C=C3O)O2)C=C1
- O2 (MNXM735438; chebi:15379), O2, charge 0, SMILES O=O
- oxidized [NADPH--hemoprotein reductase] (MNXM1090406; rheaG:11965)
- ladanein (MNXM59681; chebi:192702), C17H14O6, charge 0, SMILES COC1=CC=C(C2=CC(=O)C3=C(C=C(OC)C(O)=C3O)O2)C=C1
- H2O (WATER; mnx:WATER), H2O, charge 0, SMILES [H]O[H]

The same reaction in each source database:
- Rhea 73435: apigenin 4',7-dimethyl ether + reduced [NADPH--hemoprotein reductase] + O2 = ladanein + oxidized [NADPH--hemoprotein reductase] + H2O + H(+)
